Pathway figure: mTORC1 signaling and regulation of pancreatic Beta-cell mass
Paper: mTORC1 signaling and regulation of pancreatic β-cell mass. Manuel Blandino-Rosano, et al. Cell Cycle. 2012 May 15;11(10):1892-1902. PMC3359119, F1
Automatic matches of the figure's words to Homo sapiens gene names (unchecked): PDK1, PTEN, MAP4K3, TSC2, TSC1, RHEB, RALA, GSK3B, DEPTOR, MTOR, RICTOR, EEF2K, EIF4B, EIF4E, PPARA, IRS1, IRS2
Automatic matches of the figure's words to Mus musculus gene names (unchecked): Pdk1, Pten, Map4k3, Tsc2, Tsc1, Rheb, Rala, Gsk3b, Deptor, Mtor, Rictor, Eef2k, Eif4b, Eif4e, Ppara, Irs1, Irs2

Caption: Figure 1. mTOR signaling pathway. mTOR is part of two major complexes, mTORC1 and mTORC2. Insulin and growth factor receptors induce PI3K, which results in phosphoinositide-dependent kinase-1 (PDK1)-dependent phosphorylation of T308 of AKT. mTORC1 is negatively regulated by TSC1 and TSC2 and positively regulated by the small G protein RHEB. Akt phosphorylates TSC2 and disrupts the complex of mTORC1, which inhibits the GTPase activating function (GAP activity) of the TSC1-TSC2 complex toward RHEB and favors the GTP bound form of RHEB (active). S6K regulates cell size, ribosomal biogenesis and protein synthesis. In addition, S6K signaling inhibits insulin signaling by phosphorylation of IRS1 and possibly IRS2. mTORC1 phosphorylates 4E-BP at multiple sites, leading to dissociation of eIF4E and resulting in cap-dependent translation. Additional mTORC1 targets include ATG1, PPARγ, PGC1α and HIF-1. Energy depletion and glucose starvation increase the AMP/ATP ratio resulting in augmented AMPK activity. Amino acid activation of mTORC1 is more complex and not completely understood but several pathways have been proposed (Rag GTPases, hVPS34, MAP4K3 and RalA). Stress condition such as hypoxia can regulate TSC complex through REDD1/2.
